Schematic view of Toll-like receptor (TLR)-mediated type I interferon (IFN) gene induction by IFN regulatory factors (IRFs)
The Interferon (IFN) Class of Cytokines and the IFN Regulatory Factor (IRF) Transcription Factor Family. Hideo Negishi, et al. Cold Spring Harb Perspect Biol. 2018 Nov;10(11):a028423. PMC6211389, F2

Schematic view of Toll-like receptor (TLR)-mediated type I interferon (IFN) gene induction by IFN regulatory factors (IRFs). The presence of RNA or double-stranded (ds)DNA in the cytosol triggers host responses via specific cytoplasmic pattern recognition receptors (PRRs). The binding of uncapped 5′-triphosphate RNA or dsRNA to the helicase domain of retinoic acid-inducible gene I (RIG-I)/melanoma differentiation-associated gene 5 (MDA5) induces the interaction between the caspase activation and recruitment domain (CARD) of RIG-I/MDA5 and the CARD-like domain of the adaptor mitochondrial antiviral signaling protein (MAVS), which is located on the mitochondrial membrane. This receptor–adaptor interaction results in the activation of tumor necrosis factor (TNF) receptor-associated factor (TRAF)-associated nuclear factor [NF]-κB activator (TANK)-binding kinase 1 (TBK1) and inhibitor of NF-κB kinase (IKK)ε. Activated TBK1 induces the phosphorylation of the specific serine residues of IRF3 and IRF7. These IRFs then translocate into the nucleus and activate the type I IFN genes. NF-κB is also activated and involved in type I IFN gene induction. In some cases, IRF5 or IRF8 participate in this IFN gene-induction pathway. dsDNA such as B-DNA is recognized by cGAS, IFI16, DDX41, and DAI. The stimulator of IFN genes (STING) adaptor protein on the endoplasmic reticulum membrane signals downstream of these DNA receptors. STING provides a scaffold for recruitment of TBK1, which phosphorylates IRF3 leading to the activation of type I IFN gene expression.

Text mining of the figure suggests these Homo sapiens genes: TLR4, MYD88, TIRAP, TLR9, TLR7, TLR3, TRAF3, IRAK1, IRAK4, TRAF6, IRF7, IRF1, IRF5, TBK1, IRF3, IRF8
